Trifolin (cpd09257) in ModelSEED biochemistry

formula C21H18O11, charge -2, mass 448.0; SMILES O=c1c(O[C@@H]2O[C@H](CO)[C@H](O)[C@H](O)[C@H]2O)c(-c2ccc(O)cc2)oc2cc([O-])cc([O-])c12; InChIKey JPUKWEQWGBDDQB-DTGCRPNFSA-L

Synonyms: 3-(beta-D-galactopyranosyloxy)-5-hydroxy-2-(4-hydroxyphenyl)-4-oxo-4H-chromen-7-olate; Kaempferol 3-O-beta-D-galactoside; Kaempferol-3-O-galactoside; kaempferol 3-O-beta-D-galactoside

KEGG C12626; MetaCyc CPD-7260; ChEBI 76104

Formed in:
- UDP-galactose + Luteolin => UDP + H+ + Trifolin (rxn04623, EC 2.4.1.234)
- UDP-galactose + Kaempferol => UDP + H+ + Trifolin (rxn39775)
- Kaempferol + UDP-D-galactopyranose => UDP + H+ + Trifolin (rxn45314, EC 2.4.1.234)
Consumed in:
- UDP-glucose + Trifolin <=> UDP + H+ + Kaempferol 3-O-beta-D-glucosylgalactoside (rxn11514)